Ssb: innate immunity interactions
Curated in InnateDB. Organism: Mus musculus.

Eed interacts with Ssb (physical association). coimmunoprecipitation, stem cell, embryo, PMID 24457600; affinity chromatography technology, PMID 24457600